EC 6.2.1.32: anthranilate--CoA ligase

Class: Ligases (EC 6.-.-.-) > Forming carbon-sulfur bonds (EC 6.2.-.-) > Acid--thiol ligases (EC 6.2.1.-)
Reaction catalysed:
- anthranilate + ATP + CoA = anthraniloyl-CoA + AMP + diphosphate
Rhea reactions: anthranilate + ATP + CoA = anthraniloyl-CoA + AMP + diphosphate (RHEA:10828)

Swiss-Prot proteins (1 in 1 organisms):
- Pseudomonas aeruginosa (strain ATCC 15692 / DSM 22644 / CIP 104116 / JCM 14847 / LMG 12228 / 1C / PRS 101 / PAO1): pqsA (Q9I4X3)
